MIR183 (Homo sapiens): relations recorded in Comparative Toxicogenomics Database
This database curates links between chemicals and genes. Its gene-to-gene pairs are inferred by rule, often only because both genes are linked to the same chemical, so the cited papers may not show a direct effect.

MIR183 catalyses a step that precedes the step catalysed by IL1A [PMID 2458983, 22045813].
MIR183 changes the state of A1BG [PMID 22045813, 23896426]; A2M [PMID 22045813, 23896426]; ADRB2 [PMID 11752207, 16567806, 22045813]; AGT [PMID 22045813, 23896426]; AHSG [PMID 22045813, 23896426]; ALB [PMID 17034863, 22045813, 23896426]; ALDOA [PMID 14534351, 22045813]; ALG2 [PMID 18997320, 22045813]; AMBP [PMID 22045813, 23896426]; APCS [PMID 22045813, 23896426]; APLP1 [PMID 22045813, 24855651]; APLP2 [PMID 22045813, 24855651]; APOA1 [PMID 22045813, 23896426]; APOA2 [PMID 22045813, 23896426]; APOA4 [PMID 22045813, 23896426]; APOB [PMID 22045813, 23896426]; APOE [PMID 22045813, 23896426]; APOL1 [PMID 22045813, 23896426]; APP [PMID 15699049, 16266835, 16325427, 16404590, 16648635, 16674922 and 4 more]; ARNT [PMID 11739637, 22045813]; ASPA [PMID 17027983, 17194761, 22045813]; ATXN3 [PMID 17300980, 22045813]; BDKRB1 [PMID 11880373, 22045813]; BID [PMID 16606632, 22045813]; C1QB [PMID 22045813, 23896426].
MIR183 changes the state of C1QC [PMID 22045813, 23896426]; C1R [PMID 22045813, 23896426]; C1S [PMID 22045813, 23896426]; C3 [PMID 22045813, 23896426]; C4B [PMID 22045813, 23896426]; C4BPA [PMID 22045813, 23896426]; C4BPB [PMID 22045813, 23896426]; C5 [PMID 22045813, 23896426]; C6 [PMID 22045813, 23896426]; C8A [PMID 22045813, 23896426]; C8B [PMID 22045813, 23896426]; C8G [PMID 22045813, 23896426]; CASP3 [PMID 16472982, 16799065, 19887557, 22045813, 29115570]; CASP9 [PMID 22045813, 29115570]; CCS [PMID 15736924, 22045813]; CDH1 [PMID 16844947, 22045813]; CFB [PMID 22045813, 23896426]; CFH [PMID 22045813, 23896426]; CFI [PMID 22045813, 23896426]; CLU [PMID 22045813, 23896426]; CP [PMID 22045813, 23896426]; CPN1 [PMID 22045813, 23896426]; CPN2 [PMID 22045813, 23896426]; CSNK2A1 [PMID 22045813, 22317921]; CTNNB1 [PMID 16844947, 22045813].
MIR183 changes the state of CXCL8 [PMID 16606632, 22045813, 30635848]; DCD [PMID 22045813, 23896426]; DSP [PMID 22045813, 23896426]; EEF1A1 [PMID 14534351, 22045813]; ENO1 [PMID 14534351, 22045813]; ESR1 [PMID 14640689, 22045813]; F12 [PMID 22045813, 23896426]; F13B [PMID 22045813, 23896426]; F2 [PMID 22045813, 23896426]; FCN3 [PMID 22045813, 23896426]; FGA [PMID 22045813, 23896426]; FN1 [PMID 22045813, 23896426]; GAPDH [PMID 14534351, 22045813]; GCLC [PMID 22045813]; GH1 [PMID 12915731, 22045813]; GLRA1 [PMID 16842826, 22045813]; GSN [PMID 22045813, 23896426]; HBA1 [PMID 22045813, 23896426]; HBA2 [PMID 22045813, 23896426]; HBB [PMID 22045813, 23896426]; HBEGF [PMID 12972402, 22045813]; HDAC1 [PMID 16439135, 22045813]; HDAC4 [PMID 16439135, 22045813]; HDAC8 [PMID 16681389, 22045813]; HIF1A [PMID 11739637, 22045813].
MIR183 changes the state of HMOX1 [PMID 17244614, 22045813]; HP [PMID 22045813, 23896426]; HPR [PMID 22045813, 23896426]; HPX [PMID 22045813, 23896426]; HRG [PMID 22045813, 23896426]; HRNR [PMID 22045813, 23896426]; HSF1 [PMID 16460681, 17244614, 22045813]; HSPA1A [PMID 16460681, 17244614, 22045813]; ICAM1 [PMID 16606632, 22045813]; IFNG [PMID 17150331, 22045813]; IGF1 [PMID 9648927, 22045813]; IGF1R [PMID 9648927, 22045813]; IGF2 [PMID 9648927, 22045813]; IGFALS [PMID 22045813, 23896426]; IGH [PMID 22045813, 23896426]; IGHA1 [PMID 22045813, 23896426]; IGHG1 [PMID 22045813, 23896426]; IGHG4 [PMID 22045813, 23896426]; IGHM [PMID 22045813, 23896426]; IGK [PMID 22045813, 23896426]; IGKV1-17 [PMID 22045813, 23896426]; IGKV3-20 [PMID 22045813, 23896426]; IGKV3D-15 [PMID 22045813, 23896426]; IGL [PMID 22045813, 23896426]; IGLV3-21 [PMID 22045813, 23896426].
MIR183 changes the state of IKBKB [PMID 17029595, 22045813]; IL10 [PMID 17150331, 22045813]; IL1B [PMID 2107032, 8980878, 9368606, 22045813]; IL3 [PMID 1530641, 22045813]; IL6 [PMID 16606632, 22045813]; IL6ST [PMID 16606632, 22045813]; INS [PMID 16362452, 16969698, 22045813]; ITIH1 [PMID 22045813, 23896426]; ITIH2 [PMID 22045813, 23896426]; ITIH3 [PMID 22045813, 23896426]; ITIH4 [PMID 22045813, 23896426]; JCHAIN [PMID 22045813, 23896426]; JUP [PMID 22045813, 23896426]; KLK3 [PMID 17253189, 22045813]; KLKB1 [PMID 22045813, 23896426]; KNG1 [PMID 22045813, 23896426]; KRT1 [PMID 22045813, 23896426]; KRT10 [PMID 22045813, 23896426]; KRT14 [PMID 22045813, 23896426]; KRT16 [PMID 22045813, 23896426]; KRT2 [PMID 22045813, 23896426]; KRT5 [PMID 22045813, 23896426]; KRT6A [PMID 22045813, 23896426]; KRT9 [PMID 22045813, 23896426]; LATS1 [PMID 22045813, 35027733].
MIR183 changes the state of LATS2 [PMID 22045813, 35027733]; LBP [PMID 22045813, 23896426]; MDM2 [PMID 16965791, 22045813]; MDM4 [PMID 16965791, 22045813]; MGMT [PMID 12549918, 12974631, 22045813]; MID1 [PMID 16529770, 22045813]; MMP3 [PMID 12972402, 22045813]; MMP9 [PMID 16606632, 17137715, 22045813]; MT1A [PMID 10548558, 20329713, 22045813, 22242602]; MT2A [PMID 1459136, 11087412, 15698955, 16460681, 17224279, 21883094 and 1 more]; MT3 [PMID 11087412, 11994011, 12081484, 12220637, 12405537, 12911326 and 8 more]; MTF1 [PMID 1459136, 16460681, 21883094, 22045813]; NFKBIA [PMID 17029595, 22045813]; NME1 [PMID 14534351, 22045813]; ORM2 [PMID 22045813, 23896426]; P4HB [PMID 14534351, 22045813]; PARP1 [PMID 15966574, 16472982, 16799065, 22045813, 23377617, 24275069 and 5 more]; PDIA3 [PMID 14534351, 22045813]; PGLYRP2 [PMID 14506276, 22045813, 23896426]; PLG [PMID 22045813, 23896426]; PON1 [PMID 22045813, 23896426]; PRDX1 [PMID 14534351, 22045813]; PRLR [PMID 12915731, 22045813]; PSPH [PMID 14534351, 22045813]; PTK2 [PMID 12107073, 15966574, 22045813, 22523284, 23377617, 27488460 and 1 more].
MIR183 changes the state of PZP [PMID 22045813, 23896426]; S100A2 [PMID 17050004, 17239974, 22045813]; S100A7 [PMID 22045813, 23896426]; S100A8 [PMID 17050004, 22045813]; S100A9 [PMID 17050004, 22045813]; SELENOP [PMID 22045813, 23896426]; SEMG1 [PMID 16582407, 22045813]; SEMG2 [PMID 17253189, 22045813]; SERPINA1 [PMID 22045813, 23896426]; SERPINA3 [PMID 22045813, 23896426]; SERPINA4 [PMID 22045813, 23896426]; SERPINA5 [PMID 17253189, 22045813]; SERPINA6 [PMID 22045813, 23896426]; SERPIND1 [PMID 22045813, 23896426]; SHBG [PMID 22045813, 23896426]; SIVA1 [PMID 16683188, 22045813]; SLC15A1 [PMID 21712612, 22045813]; SLC39A7 [PMID 22045813, 22317921]; SLC5A1 [PMID 20073493, 22045813]; SOD1 [PMID 16583143, 17888947, 19325915, 22045813, 26694608]; SP1 [PMID 20073493, 22045813]; TF [PMID 17034863, 22045813, 23896426]; TNF [PMID 2107032, 8980878, 22045813, 22171008]; TNFAIP3 [PMID 21035309, 22045813]; TP53 [PMID 16768444, 16909841, 17327663, 22045813].
MIR183 changes the state of TP73 [PMID 17170001, 22045813]; TPI1 [PMID 14534351, 22045813]; TRAF1 [PMID 21035309, 22045813]; TTR [PMID 17630783, 22045813, 23896426]; TUFM [PMID 14534351, 22045813]; VEGFA [PMID 16606632, 22045813]; VTN [PMID 22045813, 23896426]; XPA [PMID 10783332, 15265038, 17512921, 22045813, 28552776].
MIR183 controls expression of BTRC [PMID 28867437]; SP1 [PMID 28867437].
MIR183 has its expression controlled by CYP2A13 [PMID 26084420]; FOXP3 [PMID 28867437]; TGFB1 [PMID 29662624].
MIR183 is affected by 17beta-hydroxy-5alpha-androstan-3-one [PMID 25846647]; Arsenic Trioxide [PMID 22072212, 29662624]; Resveratrol [PMID 25605016]; aflatoxin B1 [PMID 26084420]; arsenite(3-) [PMID 22728250]; benzo[a]pyrene [PMID 27901495]; doxorubicin [PMID 26842497]; paraquat [PMID 28619522]; propanal [PMID 26079696]; quinacrine [PMID 28867437]; sodium arsenite [PMID 24431212, 24896083, 25625412, 28972549]; valproic acid [PMID 29154799].